L-lysine degradation via saccharopine pathway in Schizosaccharomyces pombe (strain 972 / ATCC 24843) (Fission yeast)

Class: Amino-acid degradation

Sub-pathway: glutaryl-CoA from L-lysine
Step 6 of 6: Probable dihydrolipoyllysine-residue succinyltransferase component of 2-oxoglutarate dehydrogenase complex, mitochondrial, gene kgd2, UniProt O94681, EC 2.3.1.61
  N(6)-[(R)-dihydrolipoyl]-L-lysyl-[protein] + succinyl-CoA = N(6)-[(R)-S(8)-succinyldihydrolipoyl]-L-lysyl-[protein] + CoA [RHEA:15213]
  Cofactors: (R)-lipoate
  Location: Mitochondrion
